Tissue Factor Inflammatory Response Regulated by Promoter Genotype and p38 MAPK in Neonatal vs. Adult Microvascular Endothelial Cells
Tissue Factor Inflammatory Response Regulated by Promoter Genotype and p38 MAPK in Neonatal vs. Adult Microvascular Endothelial Cells. Jeffrey S. Buzby, et al. Inflamm Res. ;63(4):299-308. PMC3954954, F6

The major components of the NF-κB and p38 MAPK signaling pathways in response to IL-1 are diagrammed. The thicker arrows of the neonatal p38 MAPK pathway indicate its apparent increased activity in IL-1-activated neonatal HMVEC (). The hatched arrows represent potentially up-regulated D/D genotype-specific transcription factors that may preferentially induce the D/D TF promoter in response to p38 MAPK activation by IL-1 in neonatal HMVEC (). “X” indicates sites of inhibitor action. Pathway illustration template courtesy of QIAGEN Inc., (Valencia CA).

Candidate Homo sapiens genes, from OCR of the figure and alias matching: TRADD, EGR1, SP1, TF, STAT3
